Organism: Arabidopsis thaliana
Source: AraCyc PMN 17

Steps:
1. L-phenylalanine + dioxygen + a reduced [NADPH-hemoprotein reductase] => N-hydroxy-L-phenylalanine + an oxidized [NADPH-hemoprotein reductase] + H2O + H+
   enzyme: L-phenylalanine monooxygenase, encoded by CYP79A2 (AT5G05260). Note: CYP79A2 has a narrow substrate specificity. Neither tyrosine, tryptophan, methionine, nor homophenylalanine is metabolized by it. Tween 80, at a final concentration of 0.083% (v/v) stimulates the enzyme activity by 1.5 fold. Reduced glutathione, at a final concentration of 3 mM, also stimulates the enzyme activity.
2. N-hydroxy-L-phenylalanine + dioxygen + a reduced [NADPH-hemoprotein reductase] => N,N-dihydroxy-L-phenylalanine + an oxidized [NADPH-hemoprotein reductase] + H2O
   enzyme: N-hydroxy-L-phenylalanine monooxygenase, encoded by CYP79A2 (AT5G05260). Note: CYP79A2 has a narrow substrate specificity. Neither tyrosine, tryptophan, methionine, nor homophenylalanine is metabolized by it. Tween 80, at a final concentration of 0.083% (v/v) stimulates the enzyme activity by 1.5 fold. Reduced glutathione, at a final concentration of 3 mM, also stimulates the enzyme activity.
3. H+ + N,N-dihydroxy-L-phenylalanine => (E)-phenylacetaldehyde oxime + CO2 + H2O
   enzyme: N,N-dihydroxy-L-phenylalanine decarboxylase, encoded by CYP79A2 (AT5G05260). Note: CYP79A2 has a narrow substrate specificity. Neither tyrosine, tryptophan, methionine, nor homophenylalanine is metabolized by it. Tween 80, at a final concentration of 0.083% (v/v) stimulates the enzyme activity by 1.5 fold. Reduced glutathione, at a final concentration of 3 mM, also stimulates the enzyme activity.
4. (E)-phenylacetaldehyde oxime + dioxygen + a reduced [NADPH-hemoprotein reductase] => 1-aci-nitro-2-phenylethane + an oxidized [NADPH-hemoprotein reductase] + H2O (EC 1.-.-.-)
   enzyme: CYP83A1 phenylacetaldoxime monooxygenase, encoded by AT4G13770.1
5. 1-aci-nitro-2-phenylethane + glutathione => (Z)-1-(glutathion-S-yl)-N-hydroxy-2-phenylethan-1-imine + H2O (spontaneous)
6. (Z)-1-(glutathion-S-yl)-N-hydroxy-2-phenylethan-1-imine + H2O => (Z)-1-(L-cysteinyglycin-S-yl)-N-hydroxy-2-phenylethan-1-imine + L-glutamate (EC 3.4.19.16)
   enzyme: glucosinolate gamma-glutamyl hydrolase, encoded by AT2G23970, AT2G23960, AT4G30550, AT4G30540
   enzyme: phenylacetohydroximoyl-glutathione gamma-glutamyl peptidase, encoded by AT4G30530; evidence: PMID 19483696. Note: The Arabidopsis gamma-glutamyl peptidase GGP1 (At4G30530) was expressed in E. coli. The recombinant protein was purified. In vitro assay proved enzyme activity with the glutathione-conjugate substrate. In planta, GGP1 is highly co-expressed with the other glucosinolate biosynthetic genes CYP83B1 and SUR1.
7. (Z)-1-(L-cysteinyglycin-S-yl)-N-hydroxy-2-phenylethan-1-imine + H2O => (Z)-1-(L-cystein-S-yl)-N-hydroxy-2-phenylethan-1-imine + glycine (EC 3.4.13.23)
   no enzyme is linked to this step in the database
8. (Z)-1-(L-cystein-S-yl)-N-hydroxy-2-phenylethan-1-imine + H2O => (Z)-2-phenyl-1-thioacetohydroximate + pyruvate + ammonium + 2 H+ (EC 4.4.1.13)
   enzyme: cysteine-S-conjugate beta-lyase, encoded by AT4G28410, AT2G24850
   enzyme: alkylthiohydroximate C-S lyase, encoded by AT2G20610; evidence: PMID 14871316. Note: Three lines of evidence were shown to indicate SUR1 is a C-S lyase in glucosinolate biosynthesis: 1) in vivo feeding experiment to the SUR1 mutant plant with p-hydroxyphenylacetaldoxime accumulated the expected C-S lyase substrate S-(p-hydroxyphenylacetohydroximoyl)-L-cysteine; 2) the SUR1 mutant accumulates much less of all glucosinolates measured, compared with the wild type plants, including methionine-, tryptophan- and phenylalanine-derived glucosinolates. It indicates that SUR1 is involved in the C-S lyase step for all glucosinolate biosynthesis; 3) the enzyme activity was further confirmed with the recombinant protein in E. coli, with a commonly used C-S lyase substrate djenkolic acid.
9. (Z)-1-(L-cysteinyglycin-S-yl)-N-hydroxy-2-phenylethan-1-imine + H2O => H+ + (Z)-2-phenyl-1-thioacetohydroximate + L-seryl-glycine (EC 4.4.1)
   enzyme: enzyme, encoded by AT4G28410, AT2G24850
   enzyme: alkylthiohydroximate C-S lyase, encoded by AT2G20610; evidence: PMID 14871316. Note: Three lines of evidence were shown to indicate SUR1 is a C-S lyase in glucosinolate biosynthesis: 1) in vivo feeding experiment to the SUR1 mutant plant with p-hydroxyphenylacetaldoxime accumulated the expected C-S lyase substrate S-(p-hydroxyphenylacetohydroximoyl)-L-cysteine; 2) the SUR1 mutant accumulates much less of all glucosinolates measured, compared with the wild type plants, including methionine-, tryptophan- and phenylalanine-derived glucosinolates. It indicates that SUR1 is involved in the C-S lyase step for all glucosinolate biosynthesis; 3) the enzyme activity was further confirmed with the recombinant protein in E. coli, with a commonly used C-S lyase substrate djenkolic acid.
   follows step 6
10. UDP-α-D-glucose + (Z)-2-phenyl-1-thioacetohydroximate => desulfoglucotropaeolin + UDP (EC 2.4.1.195)
   enzyme: UDP-glucose:thiohydroximate S-glucosyltransferase, encoded by AT1G24100; evidence: PMID 15584955. Note: The recombinant enzyme was in vitro assayed with the commercially available substrate phenylacetothiohydroximate. And the product was confirmed as the expected desulfobenzylglucosinolate. UGT74B1 does not act with IAA, or salicylic acid. The UGT74B1 mutant accumulates less than half of all glucosinolates measured, compared with the wild type plants, including methionine-, tryptophan- and phenylalanine-derived glucosinolates. It indicates that UGT74B1 is involved in the glucosylation step for all glucosinolate biosynthesis.
   follows step 8
11. desulfoglucotropaeolin + 3'-phosphoadenylyl-sulfate => adenosine 3',5'-bisphosphate + H+ + glucotropaeolin (EC 2.8.2.24)
   enzyme: benzyldesulfoglucosinolate sulfotransferase, encoded by AtSOT17 (AT1G18590); evidence: PMID 15358770, 16367753, 19077143. Note: Three sulfotransferases have been identified to specifically catalyze the sulfo transferring reaction involved in glucosinolate biosynthesis. Substrate specificity varies among the three genes in the same ecotype (C24) and between ecotypes (C24 versus Col). AtSOT16 (C24) has broad substrate specificities. Tryptophan and phenylalanine-derived desulfoglucosinolates (desulfoGS) are the best substrates. Also accepts methionine-derived desulfoGS of chain length C3, C4, C5, C6, C7 and C8, although at much lower activities. AtSOT17 (C24) has narrow substrate specificities. Does not act upon tryptophan-derived desulfoGS. Phenylalanine-derived benzyldesulfoglucosinolate is the best substrate. Also accepts methionine derived desulfoGS but has a strong preference for longer side chains, C6, C7 and C8. AtSOT18 (C24) also has narrow substrate specificities. Does not act upon tryptophan-derived desulfoGS. Accepts phenylalanine-derived desulfoGS. Also accepts methionine derived desulfoGS but has a strong preference of longer side chains, C6, C7 and C8. AtSOT18 (Col) has broad substrate specificities with trytophan, phenylalanine and methionine-derived desulfoGS. Here the enzyme data of ATSOT17 came from the C24 ecotype.
   enzyme: benzyl-desulfoglucosinolate sulfotransferase, encoded by AtSOT16 (AT1G74100); evidence: PMID 15358770, 16367753, 19077143. Note: Three sulfotransferases have been identified to specifically catalyze the sulfo transferring reaction involved in glucosinolate biosynthesis. Substrate specificity varies among the three genes in the same ecotype (C24) and between ecotypes (C24 versus Col). AtSOT16 (C24) has broad substrate specificities. Tryptophan and phenylalanine-derived desulfoglucosinolates (desulfoGS) are the best substrates. Also accepts methionine-derived desulfoGS of chain length C3, C4, C5, C6, C7 and C8, although at much lower activities. AtSOT17 (C24) has narrow substrate specificities. Does not act upon tryptophan-derived desulfoGS. Phenylalanine-derived benzyldesulfoglucosinolate is the best substrate. Also accepts methionine derived desulfoGS but has a strong preference for longer side chains, C6, C7 and C8. AtSOT18 (C24) also has narrow substrate specificities. Does not act upon tryptophan-derived desulfoGS. Accepts phenylalanine-derived desulfoGS. Also accepts methionine derived desulfoGS but has a strong preference of longer side chains, C6, C7 and C8. AtSOT18 (Col) has broad substrate specificities with trytophan, phenylalanine and methionine-derived desulfoGS. Here, the enzyme data of AtSOT16 came from the C24 ecotype.
   enzyme: benzyldesulfoglucosinolate sulfotransferase, encoded by AtSOT18 (AT1G74090); evidence: PMID 15358770, 16367753, 19077143. Note: Three sulfotransferases have been identified to specifically catalyze the sulfo transferring reaction involved in glucosinolate biosynthesis. Substrate specificity varies among the three genes in the same ecotype (C24) and between ecotypes (C24 versus Col). AtSOT16 (C24) has broad substrate specificities. Tryptophan and phenylalanine-derived desulfoglucosinolates (desulfoGS) are the best substrates. Also accepts methionine-derived desulfoGS of chain length C3, C4, C5, C6, C7 and C8, although at much lower activities. AtSOT17 (C24) has narrow substrate specificities. Does not act upon tryptophan-derived desulfoGS. Phenylalanine-derived benzyldesulfoglucosinolate is the best substrate. Also accepts methionine derived desulfoGS but has a strong preference for longer side chains, C6, C7 and C8. AtSOT18 (C24) also has narrow substrate specificities. Does not act upon tryptophan-derived desulfoGS. Accepts phenylalanine-derived desulfoGS. Also accepts methionine derived desulfoGS but has a strong preference of longer side chains, C6, C7 and C8. AtSOT18 (Col) has broad substrate specificities with trytophan, phenylalanine and methionine-derived desulfoGS. Here the enzyme data of AtSOT18 came from the Col ecotype.

Genes (20): CYP79A2, CYP83A1, AT2G23970, AT2G23960, GGP1, GGP3, AT4G30540, AT4G28410, SUR1, TAT3, UGT74B1, SOT17, SOT16, SOT18, CYP83B1, GGT4, AT4G28420, CYP79A3P, CYP79A4P, UGT74F1

Pathway name: glucosinolate biosynthesis from phenylalanine

Identifier: PWY-2821
Pathway class: Glucosinolate Biosynthesis
References: PMID 12049923, 15358770, 14871316, 19483696, 10799553, 11553739, 12060294, 18458837, 15584955

Summary:
Supporting evidence for this pathway in Arabidopsis thaliana col: The expected taxonomic range of the pathway includes Arabidopsis thaliana col, and, enzyme(s) that catalyzes one or more of the key reactions in this pathway were predicted in Arabidopsis thaliana col. Summary from MetaCyc: General Background Glucosinolates are secondary metabolites found in 16 plant families, including agriculturally important crop plants of the Brassicaceae such cabbage, mustard, oilseed rape, and broccoli, as well as the model plant Arabidopsis thaliana, and are responsible for the typical sharp taste and odor of these plants. The glucosinolates are substituted β-thioglucoside N-hydroxysulfates that are formed from any one of eight amino acids, namely, L-alanine, L-valine, L-leucine, L-isoleucine, L-phenylalanine, L-methionine, L-tyrosine and L-tryptophan. Over 115 naturally occurring glucosinolates have been identified. Much of the diversity amongst glucosinolates arises from the addition of different sized alkyl groups to the side chain of the amino acids, principally valine, phenylalanine and methionine [PMID 18458837]. They have been grouped into aliphatic, aromatic, and indolic types, depending on whether they are derived from methionine, phenylalanine and tyrosine, or tryptophan. Indolylmethyl glucosinolates are found mainly in leaves. For a review, see [PMID 12049923]. It should be noted that the anomeric configuration of the glucosinolates is presented in the literature in an inconsistent manner, sometimes as (E)-isomers and sometimes as (Z)-isomers. However, it is now accepted that while the early oxime is in (E)-configuration, the configuration is converted to (Z) by the activity of EC 1.14.14.43, or EC 1.14.14.45, and remains as such. Glucosinolates are stored in the vacuole and come into contact with the enzyme EC 3.2.1.147 (myrosinase) upon breakage of the cell. Myrosinase de-glucosylates the glucosinolates, resulting in formation of nitriles, isothiocyanates and thiocyanates. The precise product that is formed depends on the glucosinolate and whether an epithiospecifier protein is present. The breakdown products give the typical sharp taste and odor to many of the members of brassicaceae that are eaten, such as raddish and mustard. Arabidopsis has been shown to accumulate at least 23 different glucosinolates in both seeds and leaves. About This Pathway Most of our knowledge on glucosinolate metabolism came from studies in Arabidopsis thaliana, which accumulates over 30 different glucosinolates derived from chain-elongated L-methionine (ranging from L-homomethionine to L-hexahomomethionine), L-tryptophan, and L-phenylalanine. The majority of those are the aliphatic glucosinolates derived from chain-elongated methionine. The early part of the biosynthetic pathways leading to the formation of glucosinolates is very similar to that of the pathways involved in cyanogenic glucosides biosynthesis. The pathways begin with an amino acid N-monooxygenase, which is invariably a cytochrome P450 of the CYP79 family. The enzyme catalyzes the multistep conversion of the parent amino acid (or in some cases a chain-elongated form) into the corresponding oxime, the key intermediate of both glucosinolates and cyanogenic glucosides biosynthesis [PMID 11133994, 12464638, 12609033]. In glucosinolate synthesis, the oxime is converted into a glutathione conjugate by the action of different P450 enzymes that belong to the CYP83 family [PMID 11553739, 12970475, 26361733]. Most of the glutathione moiety is cleaved off by peptidases, leaving a thiohydroximate [PMID 19483696], which is subsequently decorated with a sugar [PMID 15584955] and a sulfate group [PMID 15358770], completing the glucosinolate core structure. The side chain is subsequently modified by different tailoring enzymes, resulting in the large variety of different glucosinolates.
